Mn2+ (cpd00030) in ModelSEED biochemistry

formula Mn, charge 2, mass 55.0; SMILES [Mn+2]; InChIKey WAEMQWOKJMHJLA-UHFFFAOYSA-N

Synonyms: MANGANESE (II) ION; Manganese; Manganese(2+); Mn(2+); Mn(II); Mn(II) (incorrect); Mn++; Mn+2

KEGG C19610; MetaCyc MN+2; ChEBI 29035; BiGG mn2

Formed in:
- H2O [inside] + ATP [inside] + Mn2+ [outside] => ADP [inside] + Phosphate [inside] + Mn2+ [inside] + H+ [inside] (rxn05149, EC 3.6.3.35, 3.A.1.15.-)
- Mn2+ [outside] + H+ [outside] + Citrate [outside] <=> Mn2+ [inside] + H+ [inside] + Citrate [inside] (rxn05520)
- Mn2+ [outside] + H+ [outside] <=> Mn2+ [inside] + H+ [inside] (rxn05618, EC 2.A.55.-.-)
- Mn2+ [inside] + H+ [outside] <=> Mn2+ [outside] + H+ [inside] (rxn08946)
- Mn2+ [outside] <=> Mn2+ [inside] (rxn08947)
- 2 H+ [inside] + mql7 [outside] + Manganese(IV) oxide [inside] <=> 2 H2O [inside] + Mn2+ [inside] + Menaquinone 7 [outside] (rxn13723)
- 2 H+ [inside] + methymenaquinol 7 [outside] + Manganese(IV) oxide [inside] <=> 2 H2O [inside] + Mn2+ [inside] + methylmenaquinone 7 [outside] (rxn13724)
- 2 H+ [inside] + Manganese(IV) oxide [inside] + MKH2-7 [outside] <=> 2 H2O [inside] + Mn2+ [inside] + Menaquinone 7 [outside] (rxn30551)
- 8 H+ + 4 Manganese(IV) oxide => 2 H2O + O2 + 2 H2O2 + 4 Mn2+ (rxn40553, EC 1.11.1.M1)
- 8 H+ + 4 Manganese(IV) oxide => 4 H2O + 2 O2 + 4 Mn2+ (rxn46745, EC 1.16.3.3)
- 4 H+ + 2 Manganese(IV) oxide => 2 H2O + O2 + 2 Mn2+ (rxn53288)
- Mn2+ [outside] + 2 H2CO3 [outside] <=> Mn2+ [inside] + 2 H2CO3 [inside] (rxn55225)
- H2O [inside] + ATP [inside] + Mn2+ [inside] => ADP [inside] + Phosphate [inside] + Mn2+ [outside] + H+ [inside] (rxn56175)
Consumed in:
- H2O2 + 2 Mn2+ + 2 H+ => 2 H2O + 2 Manganese(3+) (rxn20171, EC 1.11.1.13, 2.4.1.25)
- O2 + 4 Mn2+ + 4 H+ => 2 H2O + 4 Manganese(3+) (rxn22017, EC 1.11.1.13, 1.16.3.-)
- Mn2+ + G6420-MONOMER <=> CPLX0-7701 (rxn28713)